Enzyme: tricetin 3',4',5'-O-trimethyltransferase
EC 2.1.1.169
Class: Transferases > Transferring one-carbon groups > Methyltransferases
Systematic name: S-adenosyl-L-methionine:tricetin 3',4',5'-O-trimethyltransferase
Also called: FOMT; TaOMT1; TaCOMT1; TaOMT2

Reaction:
3 S-adenosyl-L-methionine + tricetin = 3 S-adenosyl-L-homocysteine + 3',4',5'-O-trimethyltricetin (overall reaction)
(1a) S-adenosyl-L-methionine + tricetin = S-adenosyl-L-homocysteine + 3'-O-methyltricetin
(1b) S-adenosyl-L-methionine + 3'-O-methyltricetin = S-adenosyl-L-homocysteine + 3',5'-O-dimethyltricetin
(1c) S-adenosyl-L-methionine + 3',5'-O-dimethyltricetin = S-adenosyl-L-homocysteine + 3',4',5'-O-trimethyltricetin

Reactions in KEGG:
3 S-Adenosyl-L-methionine + Tricetin <=> 3 S-Adenosyl-L-homocysteine + 3',4',5'-O-Trimethyltricetin (R09679)
S-Adenosyl-L-methionine + Tricetin <=> S-Adenosyl-L-homocysteine + 3'-O-Methyltricetin (R09612)
S-Adenosyl-L-methionine + 3'-O-Methyltricetin <=> S-Adenosyl-L-homocysteine + Tricin (R09613)
S-Adenosyl-L-methionine + Tricin <=> S-Adenosyl-L-homocysteine + 3',4',5'-O-Trimethyltricetin (R09678)

Substrates:
S-adenosyl-L-methionine; tricetin; 3'-O-methyltricetin; 3',5'-O-dimethyltricetin

Products:
S-adenosyl-L-homocysteine; 3',4',5'-O-trimethyltricetin; 3'-O-methyltricetin; 3',5'-O-dimethyltricetin

Comment:
The enzyme from Triticum aestivum catalyses the sequential O-methylation of tricetin via 3'-O-methyltricetin, 3',5'-O-methyltricetin to 3',4',5'-O-trimethyltricetin [2].

Orthologs:
tricetin 3',4',5'-O-trimethyltransferase (OMT, K22439)

History:
EC 2.1.1.169 created 2010

References:
Kornblatt JA et al. Structure-activity relationships of wheat flavone O-methyltransferase: a homodimer of convenience. FEBS J 275:2255-66 (2008) PMID:18397325
Zhou JM et al. Sequential O-methylation of tricetin by a single gene product in wheat. Biochim Biophys Acta 1760:1115-24 (2006) PMID:16730127
Zhou JM et al. Biochemical characterization of a putative wheat caffeic acid O-methyltransferase. Plant Physiol Biochem 47:322-6 (2009) PMID:19211254
